Drug: Lauromacrogol (JP19)
KEGG drug D06451

[Efficacy]
Pharmaceutic aid (lubricant, ointment base, solvent, surfactant)

[Classification]
Anatomical Therapeutic Chemical (ATC) classification > A ALIMENTARY TRACT AND METABOLISM > A06 DRUGS FOR CONSTIPATION > A06A DRUGS FOR CONSTIPATION > A06AD Osmotically acting laxatives > A06AD15 Macrogol
Risk category of Japanese OTC drugs > Third-class OTC drugs > Inorganic and organic chemicals > Lauromacrogol
Drugs listed in the Japanese Pharmacopoeia > Chemicals

[Comment]
ATC code: A06AD15
Chemical structure group: DG00076
Product (DG00076): D06418<JP> D06419<JP> D06420<JP> D06421<JP>
Product (mixture): D05354<JP>

[Cross-references]
PubChem: 47208107
